UMP biosynthesis via de novo pathway in Thermus thermophilus

Class: Pyrimidine metabolism

Sub-pathway: UMP from orotate
Step 1 of 2: Orotate phosphoribosyltransferase, gene pyrE, UniProt P61499, EC 2.4.2.10
  orotidine 5'-phosphate + diphosphate = orotate + 5-phospho-alpha-D-ribose 1-diphosphate [RHEA:10380]
  Cofactors: Mg(2+)
  Function: Catalyzes the transfer of a ribosyl phosphate group from 5-phosphoribose 1-diphosphate to orotate, leading to the formation of orotidine monophosphate (OMP).
  Evidence for the pathway: by sequence model
